Target: hsa-miR-26b-5p
Organism: Homo sapiens
Identifier: MIMAT0000083

Regulation collected from pathway and interaction resources:
MYC (Myc proto-oncogene protein) inhibits (majority of sources) or activates hsa-miR-26b-5p [TransmiR; PMID 21941025, 23529930, 25691459]
NFATC3 (Nuclear factor of activated T-cells, cytoplasmic 3) represses transcription of hsa-miR-26b-5p [TransmiR; PMID 23543060]